Ortholog: retinoid hydroxylase
KEGG ortholog K24392
Symbol: CYP120A1

Functional classification:
KEGG Orthology (KO) > Brite Hierarchies > Protein families: metabolism > Cytochrome P450
Cytochrome P450 > Cytochrome P450, bacteria type > CYP120 family

Genes in model organisms:
Synechocystis sp. PCC 6803: cyp

Cross-references:
COG: COG2124

References:
Kuhnel K et al. Crystal structures of substrate-free and retinoic acid-bound cyanobacterial cytochrome P450 CYP120A1. Biochemistry 47:6552-9 (2008) doi:10.1021/bi800328s
Chen Q et al. Deletion of sll1541 in Synechocystis sp. Strain PCC 6803 Allows Formation of a Far-Red-Shifted holo-Proteorhodopsin In Vivo. Appl Environ Microbiol 84:e02435-17 (2018) doi:10.1128/AEM.02435-17
